A drug

## Properties
- Formula: C22H27ClF2O5
- Exact mass: 444.1515
- Mol weight: 444.89

## Efficacy
- Anti-inflammatory, Glucocorticoid receptor agonist

## Targets
- NR3C1 (GR)

## Pathways of the targets
- Neuroactive ligand-receptor interaction (hsa04080)

## Class
- Anti-inflammatory
- DG01955  Corticosteroid
- DG02068  Glucocorticoid

Name of this drug: Halometasone (INN)
KEGG drug D07202

## Classification
- Anatomical Therapeutic Chemical (ATC) classification > D DERMATOLOGICALS > D07 CORTICOSTEROIDS, DERMATOLOGICAL PREPARATIONS > D07A CORTICOSTEROIDS, PLAIN > D07AC Corticosteroids, potent (group III) > D07AC12 Halometasone
- Drug groups > Anti-inflammatory > DG01955  Corticosteroid > DG02068  Glucocorticoid
- Target-based classification of drugs > Nuclear receptors > Estrogen like receptors > 3-Ketosteroid receptor > NR3C1 (GR)

## Comment
- ATC code: D07AC12

## Cross-references
- CAS: 50629-82-8
- PubChem: 51091540
- LigandBox: D07202
- NIKKAJI: J14.680C
